# guanine nucleotide-binding protein subunit beta-4
KEGG ortholog K04538
Symbol: GNB4

Pathways:
Ras signaling pathway (map04014)
Chemokine signaling pathway (map04062)
Hormone signaling (map04081)
Neuroactive ligand signaling (map04082)
PI3K-Akt signaling pathway (map04151)
Apelin signaling pathway (map04371)
Circadian entrainment (map04713)
Retrograde endocannabinoid signaling (map04723)
Glutamatergic synapse (map04724)
Cholinergic synapse (map04725)
Serotonergic synapse (map04726)
GABAergic synapse (map04727)
Dopaminergic synapse (map04728)
map04900 (map04900)
Relaxin signaling pathway (map04926)
Morphine addiction (map05032)
Alcoholism (map05034)
Human cytomegalovirus infection (map05163)
Kaposi sarcoma-associated herpesvirus infection (map05167)
Human immunodeficiency virus 1 infection (map05170)
Pathways in cancer (map05200)

Diseases:
Charcot-Marie-Tooth disease (H00264)

Functional classification:
KEGG Orthology (KO) > Brite Hierarchies > Protein families: signaling and cellular processes > Exosome
KEGG Orthology (KO) > Brite Hierarchies > Protein families: signaling and cellular processes > GTP-binding proteins
Exosome > Exosomal proteins > Exosomal proteins of colorectal cancer cells
GTP-binding proteins > Heterotrimeric G-proteins > Beta Subunits > Beta [OT]

Genes in model organisms:
Homo sapiens (human): GNB4
Mus musculus (house mouse): Gnb4
Rattus norvegicus (rat): Gnb4
Danio rerio (zebrafish): gnb4a, gnb4b

References:
Ruiz-Velasco V et al. Cloning, tissue distribution, and functional expression of the human G protein beta 4-subunit. Physiol Genomics 8:41-50 (2002) doi:10.1152/physiolgenomics.00085.2001
